Pathway figure: Physiological role of PD-L1
Paper: Biomarkers of response to PD-1 pathway blockade. Hanxiao Li, et al. Br J Cancer. 2022 Jun 1;126(12):1663-1675. PMC9174485, F1

Caption: a Most T cells are unable to recognise self-antigens, which may be present on the surface of self-cells or APCs. As a result, there is no autoimmunity. b Autoreactive T cells can recognise self-antigens and become activated, leading to destruction of the self-cell. c PD-L1 expression on self-cells and APCs prevents T cell activation, despite TCR ligation. APC antigen-presenting cell, TCR T cell receptor, MHC major histocompatibility complex.
